Compound: 2-Aminobenzenesulfonate
KEGG compound C06333
Also called: 2-Aminobenzenesulfonic acid; o-Aminobenzenesulfonic acid; Orthanilic acid

Properties
- Formula: C6H7NO3S
- Exact mass: 173.0147
- Mol weight: 173.19

Reactions
- 2-Aminobenzenesulfonate + Oxygen + NADH + H+ <=> 3-Sulfocatechol + Ammonia + NAD+ (R05156, EC 1.14.12.14)

Pathways
- Benzoate degradation (map00362)
- Microbial metabolism in diverse environments (map01120)

Cross-references
- CAS: 88-21-1
- PubChem: 8569
- ChEBI: 1015 15942
- J-GLOBAL: J4.290K
